Drug: Nelutroctiv (USAN/INN)
KEGG drug D12804

Properties
* Formula: C24H22F5N3O4S
* Exact mass: 543.1251
* Mol weight: 543.51

Efficacy
* Cardiac troponin activator

Targets
* TNNC1
* TNNI3
* TNNT2

Pathways of the targets
* Calcium signaling pathway (hsa04020)
* cAMP signaling pathway (hsa04024)
* Cardiac muscle contraction (hsa04260)
* Adrenergic signaling in cardiomyocytes (hsa04261)
* Motor proteins (hsa04814)

Classification
* Target-based classification of drugs > Not elsewhere classified > Cellular process > Cytoskeleton > TNNC1
* Target-based classification of drugs > Not elsewhere classified > Cellular process > Cytoskeleton > TNNI3
* Target-based classification of drugs > Not elsewhere classified > Cellular process > Cytoskeleton > TNNT2

Comment
* For the improvement of cardiac systolic function

Cross-references
* CAS: 2299177-09-4
* PubChem: 497621217
